2,5,8-trihydroxy-1,3-dimethoxyanthraquinone (cpd25756) in ModelSEED biochemistry

formula C16H12O7, charge 0, mass 316.0; SMILES COc1cc2c(O)c3c(c(O)c2c(OC)c1O)C(=O)C=CC3=O; InChIKey QPOKPJGKAKDIMS-UHFFFAOYSA-N

Synonyms: robustaquinone E

MetaCyc CPD-9619

Formed in:
- 2,8-dihydroxy-1,3-dimethoxyanthraquinone => 2,5,8-trihydroxy-1,3-dimethoxyanthraquinone (rxn28443)
- 1,4,7-trihydroxy-6,8-dimethoxy-2methylanthraquinone => 2,5,8-trihydroxy-1,3-dimethoxyanthraquinone (rxn28444)